Curated chemical-gene interactions, Comparative Toxicogenomics Database
Organism: Danio rerio

The compound binds to protein:
- esr1 (PMID 24425189)

The compound results in increased activity of protein:
- esr1 (PMID 25106122)

Compound: 2,3-bis(4-hydroxyphenyl)-propionitrile (MeSH C486182)
